MNXR182846: GTPReduct

Reaction: GTP (MNXM1103553) + H(+) (MNXM1) + Red-Thioredoxin (MNXM741336) = dGTP (MNXM344) + Ox-Thioredoxin (MNXM729080) + H2O (WATER)
Mass and charge balanced.
Compounds:
- GTP (MNXM1103553; chebi:37565), C10H12N5O14P3, charge -4, SMILES NC1=NC2=C(N=CN2[C@@H]2O[C@H](COP(=O)([O-])OP(=O)([O-])OP(=O)([O-])[O-])[C@@H](O)[C@H]2O)C(=O)N1
- H(+) (MNXM1; mnx:PROTON), H, charge 1, SMILES [H+]
- Red-Thioredoxin (MNXM741336; seedM:cpd28060), C10H14N4O4S2*4, charge 0, SMILES [*][NH2+]C(C[S-])C(=O)NC([*])C(=O)NC([*])C(=O)NC(CS)C([*])=O
- dGTP (MNXM344; chebi:61429), C10H12N5O13P3, charge -4, SMILES NC1=NC2=C(N=CN2[C@H]2C[C@H](O)[C@@H](COP(=O)([O-])OP(=O)([O-])OP(=O)([O-])[O-])O2)C(=O)N1
- Ox-Thioredoxin (MNXM729080; seedM:cpd27735), C10H13N4O4S2*4, charge 1, SMILES [*][NH2+]C1CSSCC(C([*])=O)NC(=O)C([*])NC(=O)C([*])NC1=O
- H2O (WATER; mnx:WATER), H2O, charge 0, SMILES [H]O[H]

The same reaction in each source database:
- ModelSEED rxn39246 (GTPReduct; Ribonucleotide reductase (GTP)): H2O + dGTP + Ox-Thioredoxin = GTP + Red-Thioredoxin
